mc_sodium_channel (CellML model)

Publication: PMID 10362782

This is the CellML description of Chang and Fujita's 1999 numerical model of the renal distal tubule. It should be noted that the initial conditions used in this description represent those in the early distal tubule. For model representations of the late distal tublule, these initial values should be replaced with those listed in the orginal paper for the late distal tubule. The model from the original paper has been modified slightly to include differential equations defining the change in solute concentrations over time. These equations were added to facilitate the use of the CellML code in CMISS.
The new version of this model has been re-coded to remove the reaction element and replace it with a simple MathML description of the model reaction kinetics. This is thought to be truer to the original publication, and information regarding the enzyme kinetics etc will later be added to the metadata through use of an ontology. The model runs in the PCEnv simulator but gives a flat output.
This is the CellML description of Chang and Fujita's 1999 numerical model of the renal distal tubule. It should be noted that the initial conditions used in this description represent those in the early distal tubule. For model representations of the late distal tublule, these initial values should be replaced with those listed in the orginal paper for the late distal tubule. The model from the original paper has been modified slightly to include differential equations defining the change in solute concentrations over time. These equations were added to facilitate the use of the CellML code in CMISS.

Component mc_sodium
  values: P_mc_Na = 3.27e-06 cm per s
  G_mc_Na = P_mc_Na * F * (psi_m - psi_c) / RT * (C_m_Na - C_c_Na * exp((-F) / RT * (psi_m - psi_c))) / (1 - exp((-F) / RT * (psi_m - psi_c)))